Candidate Homo sapiens genes, from OCR of the figure and alias matching: IGF1, PDK1, AKT1, GSK3A, BACH1

Caption: Roles of hBVR in activating IRK/PI3K/Akt pathway. BVR binds directly to IRK, where it functions as platform for interaction with IRS substrates (). Activation of MAPK pathway (MAPK layer) is multistep process that leads to activation of MEK1/2. Interaction of hBVR with MEK1/2 and ERK1/2 to enhance activation of MEK has been defined elsewhere (). Activation of ERK1/2 results in activation of as many as 50 transcription factors, including those shown (). IRK and BVR together activate PI3K (, ), source for PtdIns(3,4,5)P3, which interacts with PH domain of Akt and recruits inactive protein to membrane, where it undergoes conformational change and is phosphorylated at T308 by 3-phosphoinositide-dependent kinase PDK1 (, ). Specific sequences in hBVR that mediate interactions with proteins in signaling pathways are indicated. Akts phosphorylate GSK3α/β, resulting in its inactivation; inactive protein in turn cannot phosphorylate and inactivate transcription factors, enabling expression of genes including those encoding eNOS, VEGF, and HO-1 (, –). hBVR is also instrumental in activating HO-1 (, ); in its capacity as reductase, it also converts biliverdin to bilirubin (). Akt phosphorylation of FoxO3 results in its sequestration in cytoplasm and thereby prevents transcription of proapoptotic genes ().
Paper: Interaction of human biliverdin reductase with Akt/protein kinase B and phosphatidylinositol-dependent kinase 1 regulates glycogen synthase kinase 3 activity: a novel mechanism of Akt activation. Tihomir Miralem, et al. FASEB J. 2016 Aug;30(8):2926-2944. PMC4970609, F10
Pathway figure: Roles of hBVR in activating IRK/PI3K/Akt pathway
